Reaction: 2 NAD+ + 4 ALDH <-> Enzyme-ligand complex (SABIO-RK)
MetaNetX Reaction: MNXR172866